MNXR147572: 1,2-diacyl-sn-glycerol 3-phosphate phosphohydrolase

Reaction: Phosphatidate (MNXM1107826) + H2O (WATER) = 2 H(+) (MNXM1) + 1,2-Diacyl-sn-glycerol (MNXM738570) + phosphate (MNXM9)
Mass and charge balanced.
Compounds:
- Phosphatidate (MNXM1107826; keggC:C00416), C5H7O8P*2, charge 0, SMILES [*]C(=O)OCC(COP(=O)(O)O)OC([*])=O
- H2O (WATER; mnx:WATER), H2O, charge 0, SMILES [H]O[H]
- H(+) (MNXM1; mnx:PROTON), H, charge 1, SMILES [H+]
- 1,2-Diacyl-sn-glycerol (MNXM738570; keggC:C00641), C5H6O5*2, charge 0, SMILES [*]C(=O)OCC(CO)OC([*])=O
- phosphate (MNXM9; chebi:43474), HO4P, charge -2, SMILES [H]OP(=O)([O-])[O-]
EC numbers: 3.1.3.4 (phosphatidate phosphatase)

The same reaction in each source database:
- KEGG R02239 (1,2-diacyl-sn-glycerol 3-phosphate phosphohydrolase): Phosphatidate + H2O <=> 1,2-Diacyl-sn-glycerol + Orthophosphate
